Xist (MGI:MGI:98974)
Organism: Mus musculus
Type: Gene Ontology causal activity model

Annotated activities:
- Xist acts causally upstream of or within random inactivation of X chromosome [PMID 12419249]
- Xist acts causally upstream of or within inactivation of paternal X chromosome by genomic imprinting [PMID 15992549, PMID 23658530]
- Xist acts causally upstream of or within spongiotrophoblast differentiation [PMID 22573614]
- Xist acts causally upstream of or within inactivation of paternal X chromosome by genomic imprinting (occurs in extraembryonic ectoderm) [PMID 22573614]
- Xist has ribonucleoprotein complex binding [PMID 21172659]
Other statements:
- Xist (located in X chromosome) [PMID 24613346]
- Xist (located in chromosome) [PMID 12419249]
- Xist (located in nuclear body) [PMID 25145264]
- Xist (located in nucleus) [PMID 22482507]